Glycerol degradation via glycerol kinase pathway in Cereibacter sphaeroides (strain ATCC 17023 / DSM 158 / JCM 6121 / CCUG 31486 / LMG 2827 / NBRC 12203 / NCIMB 8253 / ATH 2.4.1.) (Rhodobacter sphaeroides)

Class: Polyol metabolism

Sub-pathway: sn-glycerol 3-phosphate from glycerol
Step 1 of 1: Glycerol kinase, gene glpK (RHOS4_12490), UniProt Q3J317, EC 2.7.1.30
  glycerol + ATP = sn-glycerol 3-phosphate + ADP + H(+) [RHEA:21644]
  Regulation: Inhibited by fructose 1,6-bisphosphate (FBP).
  Function: Key enzyme in the regulation of glycerol uptake and metabolism. Catalyzes the phosphorylation of glycerol to yield sn-glycerol 3-phosphate.
  Evidence for the pathway: by sequence model
